Regulated entity: CSF1R
Type: protein
Organism: Homo sapiens
Identifier: P07333
Protein name: Macrophage colony-stimulating factor 1 receptor

Curated causal relations that act on it:
- CSF1 (Macrophage colony-stimulating factor 1) up-regulates the activity of CSF1R by binding.
  Evidence (PMID 39416792; Homo sapiens, macrophage): CSF-1, derived from fibroblasts, tumor cells, etc., is produced in membrane-bound form, secreted glycoproteins and proteoglycans. Currently, CSF-1R is considered to be the sole receptor for CSF-1. These cells regulate macrophage growth, differentiation and function by secreting CSF1. Colony-stimulating factor receptor (CSF1R), a type I single-transmembrane protein, is ubiquitously expressed in myeloid cells such as monocytes, macrophages, neuroglia, and osteoblasts. CSF1R induces receptor homodimerization by binding to either CSF-1 or IL-34, followed by activation of receptor signaling and activation of extracellular pro-cell-survival kinase cascades, including PI3K, ERK1/2, and JNK
  Evidence (PMID 24890514; Homo sapiens, monocyte, skeletal muscle): The CSF-1 receptor (CSF-1R) is activated by the homodimeric growth factors colony-stimulating factor-1 (CSF-1) and interleukin-34 (IL-34)
- IL34 (Interleukin-34) up-regulates the activity of CSF1R by binding.
  Evidence (PMID 39416792; Homo sapiens, macrophage): CSF-1, derived from fibroblasts, tumor cells, etc., is produced in membrane-bound form, secreted glycoproteins and proteoglycans. Currently, CSF-1R is considered to be the sole receptor for CSF-1. These cells regulate macrophage growth, differentiation and function by secreting CSF1. Colony-stimulating factor receptor (CSF1R), a type I single-transmembrane protein, is ubiquitously expressed in myeloid cells such as monocytes, macrophages, neuroglia, and osteoblasts. CSF1R induces receptor homodimerization by binding to either CSF-1 or IL-34, followed by activation of receptor signaling and activation of extracellular pro-cell-survival kinase cascades, including PI3K, ERK1/2, and JNK
  Evidence (PMID 24890514; Homo sapiens, monocyte, skeletal muscle): The CSF-1 receptor (CSF-1R) is activated by the homodimeric growth factors colony-stimulating factor-1 (CSF-1) and interleukin-34 (IL-34)
- CSF1R (Macrophage colony-stimulating factor 1 receptor) up-regulates CSF1R by phosphorylation at Tyr723 (SSQGVDTyVEMRPVS), Tyr708 (NIHLEKKyVRRDSGF), Tyr699 (DPEGGVDyKNIHLEK), Tyr809 (DIMNDSNyIVKGNAR).
  Evidence (PMID 15297464; Homo sapiens, leukemia cell): Csf-1r homodimerizes and autophosphorylates on six tyrosines in the cytoplasmic portion of the receptor. Tyr807 is located in the activation loop of the kinase domain (9) and its phosphorylation is important for kinase activity (10). The remaining tyrosines serve as binding sites for proteins containing src homology 2 (sh2) binding domains. Three sites are found in the ki: grb2/mona (tyr697) (11, 12), p85 subunit of phosphatidylinositol 3-kinase (tyr721) (13), and stat1 (tyr706) (14), the c-cbl binding site is in the cooh terminus (tyr974) (15, 16), and the src family kinase (sfk) binding site is in the jmd (y559) (17). These molecules further propagate the csf-1 signal through activation of ras/erk, phosphatidylinositol 3-kinase/akt, and stat proteins.
- 1-(4-((6,7-Dimethoxyquinolin-4-yl)oxy)-2-methoxyphenyl)-3-(1-(thiazol-2-yl)ethyl)urea (chemical) down-regulates the activity of CSF1R by chemical inhibition.
  Evidence (PMID 22037378; in vitro): Our data set represents the most detailed comprehensive assessment of the reactivity of known and clinical kinase inhibitors across the kinome published to date.   The data also show that for at least 15 of the 27 kinases that are the primary, intended targets for the compounds tested and that are represented in the assay panel, selective inhibitors, as assessed by both absolute selectivity across the kinome and selectivity relative to the primary target, are among the 72 tested here.
- 5-(3-Methoxy-4-((4-methoxybenzyl)oxy)benzyl)pyrimidine-2,4-diamine (chemical) down-regulates the activity of CSF1R by chemical inhibition.
  Evidence (PMID 22037378; in vitro): Our data set represents the most detailed comprehensive assessment of the reactivity of known and clinical kinase inhibitors across the kinome published to date.   The data also show that for at least 15 of the 27 kinases that are the primary, intended targets for the compounds tested and that are represented in the assay panel, selective inhibitors, as assessed by both absolute selectivity across the kinome and selectivity relative to the primary target, are among the 72 tested here.
- JNJ-28312141 free base (chemical) down-regulates the activity of CSF1R by chemical inhibition.
  Evidence (PMID 22037378; in vitro): Our data set represents the most detailed comprehensive assessment of the reactivity of known and clinical kinase inhibitors across the kinome published to date.   The data also show that for at least 15 of the 27 kinases that are the primary, intended targets for the compounds tested and that are represented in the assay panel, selective inhibitors, as assessed by both absolute selectivity across the kinome and selectivity relative to the primary target, are among the 72 tested here.
- linifanib (chemical) down-regulates the activity of CSF1R by chemical inhibition.
  Evidence (PMID 22037378; in vitro): Our data set represents the most detailed comprehensive assessment of the reactivity of known and clinical kinase inhibitors across the kinome published to date.   The data also show that for at least 15 of the 27 kinases that are the primary, intended targets for the compounds tested and that are represented in the assay panel, selective inhibitors, as assessed by both absolute selectivity across the kinome and selectivity relative to the primary target, are among the 72 tested here.
- pazopanib (chemical) down-regulates the activity of CSF1R by chemical inhibition.
  Evidence (PMID 18620382; Homo sapiens, HUVEC cell): Pyrimidine 13 showed good potency against all the human VEGFR receptors with an IC50 of 10, 30, and 47 nM for VEGFR-1, -2, and -3, respectively. Significant activity was also seen against the closely related tyrosine receptor kinases PDGFRβ, c-Kit, FGF-R1, and c-fms with IC50's of 84, 74, 140, and 146 nM, respectively.
- pazopanib hydrochloride (chemical) down-regulates CSF1R by chemical inhibition.
  Evidence (Other; Homo sapiens; Selleck)
- sunitinib (chemical) down-regulates the activity of CSF1R by chemical inhibition.
  Evidence (PMID 17367763; Homo sapiens): Sunitinib (SU-11248, Sutent) inhibits at least eight receptor protein-tyrosine kinases including vascular endothelial growth factor receptors 1-3 (VEGFR1-VEGFR3), platelet-derived growth factor receptors (PDGFRalpha and PDGFRbeta), stem cell factor receptor (Kit), Flt-3, and colony-stimulating factor-1 receptor (CSF-1R).
- CSF1R (Macrophage colony-stimulating factor 1 receptor) down-regulates CSF1R by phosphorylation at Tyr561 (ESYEGNSyTFIDPTQ), Tyr969 (PLLQPNNyQFC).
  Evidence (PMID 15297464; Homo sapiens, leukemia cell): Csf-1-mediated wild-type (wt)-csf-1r phosphorylation was not markedly affected by sfk inhibition, indicating that lack of sfk binding is not responsible for diminished y559f phosphorylation. Unexpectedly, cells expressing y559f were hyperproliferative in response to csf-1. Hyperproliferation correlated with prolonged activation of akt, erk, and stat5 in the y559f mutant. Consistent with a defect in receptor negative regulation, c-cbl tyrosine phosphorylation and csf-1r/c-cbl co-association were almost undetectable in the y559f mutant. Furthermore, y559f underwent reduced multiubiquitination and delayed receptor internalization and degradation. In conclusion, we propose that tyr559 is a switch residue that functions in kinase regulation, signal transduction and, indirectly, receptor down-regulation.
  Evidence (PMID 15297464; Homo sapiens, leukemia cell): Csf-1r homodimerizes and autophosphorylates on six tyrosines in the cytoplasmic portion of the receptor. Tyr807 is located in the activation loop of the kinase domain (9) and its phosphorylation is important for kinase activity (10). The remaining tyrosines serve as binding sites for proteins containing src homology 2 (sh2) binding domains. Three sites are found in the ki: grb2/mona (tyr697) (11, 12), p85 subunit of phosphatidylinositol 3-kinase (tyr721) (13), and stat1 (tyr706) (14), the c-cbl binding site is in the cooh terminus (tyr974) following ligand binding, the csf-1r is rapidly internalized and degraded. This process begins with multiubiquitination of the csf-1r mediated by c-cbl (20), an e3-type ubiquitin ligase
- FOXP1 (Forkhead box protein P1) represses the expression of CSF1R by transcriptional regulation.
  Evidence (PMID 15286807; Homo sapiens, HL-60 cell): Overexpression of MFH/Foxp1 markedly attenuated phorbol ester-induced expression of c-fms, which encodes the M-CSF receptor and is obligatory for macrophage differentiation.
- HDLBP (Vigilin) represses the expression of CSF1R by transcriptional regulation.
  Evidence (PMID 33941620; Homo sapiens, breast cancer cell): Vigilin (Vgl1) is essential for heterochromatin formation, chromosome segregation, and mRNA stability and is associated with autism spectrum disorders and cancer: vigilin, for example, can suppress proto-oncogene c-fms expression in breast cancer.